Organism: Homo sapiens
Source: DIANA-TarBase

Experimentally supported targets (40):
BCL2 BCL2L11 C2orf72 CBLL1 CCDC88C CCNI2 DEPDC5 DIPK2A DYNC1H1 FBXW7 G3BP2 GALNT10 GFM1 GFOD1 GLS H2AC8 HIVEP1 IFNAR1 ING3 MAPK1 MRPL3 NR3C1 OGT OTULIN PLEKHA3
PLIN3 PPP1R15B PPP2R5E PRR14L PTEN RAD21 RBM26 RO60 SECISBP2L SSH2 SSR1 STARD4 TSG101 TSLIG2 UBN2

microRNA: hsa-miR-378f
